pronamide
Chrysemys picta, Comparative Toxicogenomics Database, MeSH C001059

Interactions in context:
- pronamide binds to and results in increased activity of ESR1 protein (PMID 33049310)
